MNXR148612: phosphatidylcholine--dolichol O-acyltransferase

Reaction: a 2-lysophosphatidylcholine + an acyldolichol = a phosphatidylcholine + C80 dolichol
Not balanced or not checked.
Compounds:
- a 2-lysophosphatidylcholine (MNXM1108004; metacycM:2-Lysophosphatidylcholines), C9H19NO7P*, charge 0, SMILES [*]C(=O)OC[C@@H](O)COP(=O)([O-])OCC[N+](C)(C)C
- an acyldolichol (MNXM736214; metacycM:ACYLDOLICHOL), C81H131O2*, charge 0, SMILES [*]C(=O)OCC[C@@H](C)CC/C=C(/C)CC/C=C(/C)CC/C=C(/C)CC/C=C(/C)CC/C=C(/C)CC/C=C(/C)CC/C=C(/C)CC/C=C(/C)CC/C=C(/C)CC/C=C(/C)CC/C=C(/C)CC/C=C(/C)CC/C=C(\C)CC/C=C(\C)CCC=C(C)C
- a phosphatidylcholine (MNXM726688; metacycM:PHOSPHATIDYLCHOLINE), C10H19NO8P*2, charge 1, SMILES [*]C(=O)OC[C@H](COP(=O)(O)OCC[N+](C)(C)C)OC([*])=O
- C80 dolichol (MNXM737448; metacycM:CPD-17840), C80H132O, charge 0, SMILES CC(C)=CCC/C(C)=C/CC/C(C)=C/CC/C(C)=C\CC/C(C)=C\CC/C(C)=C\CC/C(C)=C\CC/C(C)=C\CC/C(C)=C\CC/C(C)=C\CC/C(C)=C\CC/C(C)=C\CC/C(C)=C\CC/C(C)=C\CC/C(C)=C\CCC(C)CCO
EC numbers: 2.3.1.83 (phosphatidylcholine--dolichol O-acyltransferase)

The same reaction in each source database:
- MetaCyc 2.3.1.83-RXN: a dolichol + a phosphatidylcholine = an acyldolichol + a 2-lysophosphatidylcholine
